Organism: Homo sapiens

Complexes listed under this subunit:
1. [this subunit] x2 [PDB; PDB:6iq5]

Subunit: CYP1B1